Candidate Homo sapiens genes, from OCR of the figure and alias matching: PDC, APP, KLHL27

Caption: Application of alginate lyases and associated metabolic pathways. The schematic diagram shows the application of single (A) and combined (B) enzymes. C Schematic pathways for the production of bioethanol and other value-added biochemicals. A workflow for ethanol production in industrial microbes (E. coli and S. cerevisiae) is shown as red solid arrows. In S. cerevisiae, the eukaryotic DEH transporter DHT1 is introduced for DEH entry. The workflow for bioethanol production in native alginate-utilising bacteria Sphingomonas sp. A1 and Vibrio sp. dhg is shown as green dashed arrows. Besides ethanol production, Vibrio sp. dhg was also engineered to synthesise 2,3-butanediol and lycopene. Alginate-utilising strain D. phaphyphila harbours a distinct pathway and stepwise converts pyruvate into acetyl-CoA and ethanol, which is shown as orange solid arrows. In E. coli and Vibrio sp. dhg, endogenous genes including frd encoding fumarate reductase, ldh encoding lactate dehydrogenase, and pfl encoding pyruvate-formate lyase, were deleted to block by-product synthesis, shown as green crosses. In Sphingomonas sp. A1, only lactate formation is inhibited by deletion of ldh gene
Paper: Bacterial alginate metabolism: an important pathway for bioconversion of brown algae. Lanzeng Zhang, et al. Biotechnol Biofuels. 2021;14:158. PMC8286568, F5
Pathway figure: Bacterial alginate metabolism: an important pathway for bioconversion of brown algae
